RHEA:59864: (indol-3-yl)butanoate + L-glutamine + ATP = (indol-3-yl)butanoyl-L-glutamine + AMP + diphosphate + H(+)

Left side:
- (indol-3-yl)butanoate [indole-3-butyrate]: CHEBI:143274; formula C12H12NO2, charge -1; SMILES O=C([O-])CCCc1c[nH]c2ccccc12
- L-glutamine [L-glutamine zwitterion]: CHEBI:58359; formula C5H10N2O3, charge 0; SMILES NC(=O)CC[C@H]([NH3+])C(=O)[O-]
- ATP [ATP(4−)]: CHEBI:30616; formula C10H12N5O13P3, charge -4; SMILES Nc1ncnc2c1ncn2[C@@H]1O[C@H](COP(=O)([O-])OP(=O)([O-])OP(=O)([O-])[O-])[C@@H](O)[C@H]1O
Right side:
- (indol-3-yl)butanoyl-L-glutamine [N2-[4-(indol-3-yl)butanoyl]-L-glutaminate]: CHEBI:143275; formula C17H20N3O4, charge -1; SMILES NC(=O)CC[C@H](NC(=O)CCCc1c[nH]c2ccccc12)C(=O)[O-]
- AMP [adenosine 5'-monophosphate(2−)]: CHEBI:456215; formula C10H12N5O7P, charge -2; SMILES Nc1ncnc2c1ncn2[C@@H]1O[C@H](COP(=O)([O-])[O-])[C@@H](O)[C@H]1O
- diphosphate [diphosphate(3−)]: CHEBI:33019; formula HO7P2, charge -3; SMILES O=P([O-])([O-])OP(=O)([O-])O
- H(+) [hydron]: CHEBI:15378; formula H, charge 1; SMILES [H+]
Reaction SMILES (left to right): O=C([O-])CCCC1=CN/C2=C\C=C/C=C\12.NC(=O)CC[C@H]([NH3+])C(=O)[O-].NC1=NC=NC2=C1N=CN2[C@@H]1O[C@H](COP(=O)([O-])OP(=O)([O-])OP(=O)([O-])[O-])[C@@H](O)[C@H]1O>>NC(=O)CC[C@H](NC(=O)CCC/C1=C/NC2=CC=CC=C21)C(=O)[O-].NC1=NC=NC2=C1N=CN2[C@@H]1O[C@H](COP(=O)([O-])[O-])[C@@H](O)[C@H]1O.O=P([O-])([O-])OP(=O)([O-])O.[H+]
Status: approved, chemically balanced.

Enzymes curated in Swiss-Prot (1 proteins, 1 organisms):
- Arabidopsis thaliana (Mouse-ear cress): GH3.15, Indole-3-acetic acid-amido synthetase GH3.15 (Q8GZ29; experimental; PMID:29462792, PMID:30315112)

Literature: PMID:30315112, PMID:29462792
